cooperative_edgerelease2 (Virtual Cell model, repository virtualcell/vcdb)

cloned from 'cooperative_edgerelease2' owned by user hazreenharith
cloned from 'non-coop model' owned by user joso
cloned from 'non-cooperative edge release' owned by user hazreenharith
cloned from '3compmapped_coopbinding' owned by user joso
cloned from '3 compartment mapped' owned by user yessylopez83
cloned from '3 compartments' owned by user joso

Compartments: SR cytoplasm2; SR cytoplasm; Myocyte; SR - release; SR -uptake

Species
- TropI_Myocyte [Myocyte]: initial 443.86
- ATP_Myocyte [Myocyte]: initial 732.83
- TropII_Myocyte [Myocyte]: initial 1.053
- CaATP_Myocyte [Myocyte]: initial 0.366
- Fluo3_Myocyte [Myocyte]: initial 4.166
- Parvalbumin_Myocyte [Myocyte]: initial 69.94
- CaParv_Myocyte [Myocyte]: initial 614.41
- Mg_Myocyte [Myocyte]: initial 1001.04
- MgParv_Myocyte [Myocyte]: initial 815.65
- RyR_SR___release [SR - release]: initial 1276
- CaFluo3_Myocyte [Myocyte]: initial 0.804
- MgATP_Myocyte [Myocyte]: initial 7266.8
- SERCA2_SR__uptake [SR -uptake]: initial 1276
- Ca_SR_cytoplasm [SR cytoplasm]: initial 418.606
- Ca_SR_cytoplasm2 [SR cytoplasm2]: initial 0.1
- PFluo3_Myocyte [Myocyte]: initial 33.32
- CaPFluo3_Myocyte [Myocyte]: initial 1.711
- Protein_Myocyte [Myocyte]: initial 2964.77
- Ca_Myocyte [Myocyte]: initial ((0.1 * (y < 250.0)) + (0.1 * (y >= 250.0)))
- TropIII_Myocyte [Myocyte]: initial 1.0908

Reactions
1. Ca ATP binding: Ca_Myocyte [Myocyte] + ATP_Myocyte [Myocyte] <=> CaATP_Myocyte [Myocyte]
   rate = (((Kf * Ca_Myocyte) * ATP_Myocyte) - (Kr * CaATP_Myocyte))
   with Kf = 212 s-1.uM-1, Kr = 42426 s-1
   in Myocyte
2. Ca and Fluo3_Protein: Ca_Myocyte [Myocyte] + PFluo3_Myocyte [Myocyte] <=> CaPFluo3_Myocyte [Myocyte]
   rate = (((Kf * Ca_Myocyte) * PFluo3_Myocyte) - (Kr * CaPFluo3_Myocyte))
   with Kf = 21 s-1.uM-1, Kr = 40.55 s-1
   in Myocyte
3. CaFluo3 and Protein: Protein_Myocyte [Myocyte] + CaFluo3_Myocyte [Myocyte] <=> CaPFluo3_Myocyte [Myocyte]
   rate = (((Kf * Protein_Myocyte) * CaFluo3_Myocyte) - (Kr * CaPFluo3_Myocyte))
   with Kf = 14 s-1.uM-1, Kr = 19516 s-1
   in Myocyte
4. TroponinBinding: Ca_Myocyte [Myocyte] + TropI_Myocyte [Myocyte] <=> TropII_Myocyte [Myocyte]
   modifier: TropIII_Myocyte [Myocyte]
   rate = ((K_on * Ca_Myocyte * TropI_Myocyte) - (K_off * TropII_Myocyte))
   with K_on = 17.3 uM-1.s-1, K_off = (k_off_ii * ((1.0 + (nu * ( - 1.0 + exp( - U)))) ^ 2.0) * ((1.0 + (xi * ( - 1.0 + exp( - X)))) ^ 2.0)) s-1, k_off_ii = 200 s-1, xi = TropIII_Myocyte uM, U = 2.09 2400 kg.m2.mol-1.s-2, nu = (TropII_Myocyte + TropIII_Myocyte) uM, X = -0.73 2400 kg.m2.mol-1.s-2
   in Myocyte
5. Mg and Parv: Parvalbumin_Myocyte [Myocyte] + Mg_Myocyte [Myocyte] <=> MgParv_Myocyte [Myocyte]
   rate = (((Kf * Parvalbumin_Myocyte) * Mg_Myocyte) - (Kr * MgParv_Myocyte))
   with Kf = 0.047 s-1.uM-1, Kr = 4 s-1
   in Myocyte
6. Ca and Parv: Parvalbumin_Myocyte [Myocyte] + Ca_Myocyte [Myocyte] <=> CaParv_Myocyte [Myocyte]
   rate = (((Kf * Parvalbumin_Myocyte) * Ca_Myocyte) - (Kr * CaParv_Myocyte))
   with Kf = 59 s-1.uM-1, Kr = 0.7 s-1
   in Myocyte
7. Mg and ATP: Mg_Myocyte [Myocyte] + ATP_Myocyte [Myocyte] <=> MgATP_Myocyte [Myocyte]
   rate = (((Kf * Mg_Myocyte) * ATP_Myocyte) - (Kr * MgATP_Myocyte))
   with Kf = 2.1 s-1.uM-1, Kr = 212 s-1
   in Myocyte
8. Protein and Fluo3: Protein_Myocyte [Myocyte] + Fluo3_Myocyte [Myocyte] <=> PFluo3_Myocyte [Myocyte]
   rate = (((Kf * Protein_Myocyte) * Fluo3_Myocyte) - (Kr * PFluo3_Myocyte))
   with Kf = 14 s-1.uM-1, Kr = 5190 s-1
   in Myocyte
9. Ca and Fluo3: Fluo3_Myocyte [Myocyte] + Ca_Myocyte [Myocyte] <=> CaFluo3_Myocyte [Myocyte]
   rate = (((Kf * Fluo3_Myocyte) * Ca_Myocyte) - (Kr * CaFluo3_Myocyte))
   with Kf = 330 s-1.uM-1, Kr = 168 s-1
   in Myocyte
10. non-coop trop2-3: TropII_Myocyte [Myocyte] <=> TropIII_Myocyte [Myocyte]
   rate = ((f * TropII_Myocyte) - (g * TropIII_Myocyte))
   with f = (f_ii * ((1.0 + (nu * ( - 1.0 + exp( - V)))) ^ 2.0) * ((1.0 + (xi * ( - 1.0 + exp( - Z)))) ^ 2.0)) s-1, g = (g_i * ((1.0 + (nu * ( - 1.0 + exp( - W)))) ^ 2.0)) s-1, g_i = 15 s-1, nu = (TropII_Myocyte + TropIII_Myocyte) uM, W = 0.26 2400 kg.m2.mol-1.s-2, xi = TropIII_Myocyte uM, f_ii = 1.36 s-1, V = -2.96 2400 kg.m2.mol-1.s-2, Z = 2.1 2400 kg.m2.mol-1.s-2
   in Myocyte
11. CaUptake: Ca_Myocyte [Myocyte] <=> Ca_SR_cytoplasm2 [SR cytoplasm2]
   rate = (fakevalue * sqrt(Q10) * ((1.0 - exp( - (t / tau))) ^ N) * (Ca_Myocyte ^ 2.0) * P / ((Ca_Myocyte ^ 2.0) + (Kd ^ 2.0)))
   with P = 1500 uM.s-1, Q10 = 3, tau = 0.001 s, Kd = 1 uM, fakevalue = 164.55, N = 10 1
   in SR -uptake
12. CaRelease: Ca_Myocyte [Myocyte] <=> Ca_SR_cytoplasm [SR cytoplasm]
   rate = - (1.4142135623730951 * (exp( - (t / tau2)) ^ M) * (1.0 - (exp( - (t / tau1)) ^ L)) * R * fakevalue)
   with R = 141000 uM.s-1, fakevalue = 164.55 um, tau2 = 0.0019 s, L = 5 1, M = 3 1, tau1 = 0.0015 s
   in SR - release